Methamphetamine Alters the Normal Progression by Inducing Cell Cycle Arrest in Astrocytes
Methamphetamine Alters the Normal Progression by Inducing Cell Cycle Arrest in Astrocytes. Austin R. Jackson, et al. PLoS One. 2014;9(10):e109603. PMC4188627, F3

Using DAVID, the genes that were downregulated by MA treatment were used to determine the importance for those genes in biological pathways. (A) The 90 genes that were found to be involved the cell cycle showed effects in the transition between phases of the cell cycle. Several of the cyclin genes (CycE, A, B) were downregulated as well as several subunits of the Mini-Chromosome Maintenance Complex (MCM). (B) DNA replication pathway was also affected by repeated MA treatment. The DNA polymerase complex as well as the DNA clamp had several subunits downregulated by MA treatment.

Text mining of the figure suggests these Homo sapiens genes: RAD21, ME1, MALL, BUB1, BUB3, CDK2, CA14, COMP, DNA2, PCNA
